Complex: SARS-CoV-2 primase complex
Organism: Severe acute respiratory syndrome coronavirus 2
Complex Portal accession: CPX-5690
Assembly: Heterotetramer

Primase complex of the SARS-CoV-2 coronavirus which binds dsRNA molecules and extends partially double-stranded RNA templates.

Properties: Formation of the complex is mediated by two distinct oligomer interfaces: one interface is responsible for heterodimeric NSP7-NSP8 assembly while the other mediates the heterotetrameric interaction between the two NSP7-NSP8 dimers.

Gene Ontology: RNA binding (GO:0003723); positive regulation of RNA biosynthetic process (GO:1902680); positive regulation of viral genome replication (GO:0045070)

Components:
- rep processed chain (Replicase polyprotein 1ab, UniProt P0DTD1-PRO_0000449625), 2 copies
- rep processed chain (Replicase polyprotein 1ab, UniProt P0DTD1-PRO_0000449626), 2 copies

Disease: Severe acute respiratory syndrome (SARS) [EFO:0000694]: A viral respiratory infection caused by the SARS coronavirus. It is transmitted through close person-to-person contact. It is manifested with high fever, headache, dry cough and myalgias. It may progress to pneumonia and cause death.
Reactome: R-COV-9691348
PDB structures: 6yhu, 7dcd, 6m5i, 6wiq, 6wqd, 6wtc, 6xip, 7jlt
Evidence: physical interaction evidence used in manual assertion (ECO:0000353); intact:EBI-26980464
References: PMID 33658206, PMID 22039154, PMID 32015508, PMID 31987001, PMID 33999154